Pathway figure: Parallel pathways for respiration and for biosynthesis
Paper: Speed versus Efficiency in Microbial Growth and the Role of Parallel Pathways. Robert B. Helling. J Bacteriol. 2002 Feb;184(4):1041-1045. PMC134821, FIG. 1

Caption: Parallel pathways for respiration and for biosynthesis. (a) Parallel pathways in respiration and ATP synthase in the cell membrane of E. coli. Q represents the mobile quinones and/or quinols that accept electrons from the dehydrogenases and transfer them to the terminal oxidases. Heavy arrows represent the major pathway during aerobic growth with substrates in excess, but all components shown play a role in electron transfer under these conditions (, , ). (b) Two pathways for glutamate synthesis. The solid circles (•) represent nitrogen as ammonia, amino, and amide. 2OG is the citric acid cycle intermediate, 2-oxoglutarate. Glu, glutamate; Gln, glutamine; GS, glutamine synthetase; GOGAT, glutamate synthase. GOGAT transfers the amide group of Gln to 2OG to give two glutamates. Glutamate is formed in each pathway by reductive amination with NADPH (not shown).
